Vitamin K 3
Cavia, Comparative Toxicogenomics Database, MeSH D024483

Interactions in context:
- Vitamin K 3 affects the reaction [sodium arsenite results in increased activity of NQO1 protein] (PMID 8431965)
